Automatic matches of the figure's words to Homo sapiens gene names (unchecked): NAIP, CDH11, NTRK3, CP, IGF1, PTEN, TRIM45, SNCAIP, CYLD, RB1, MYBL1, MEF2C, ZNF268, ELF1, MEIS1, ATXN1, EPC1, ZHX1

Caption: The most highly-rated network of microRNA-1297 target genes in Ingenuity Pathway Analysis. A solid line indicates a direct interaction between the two proteins, while a dotted line reveals an indirect interaction.
Paper: miR-1297 promotes cell proliferation by inhibiting RB1 in liver cancer. Chengyong Liu, et al. Oncol Lett. 2016 Dec;12(6):5177-5182. PMC5228426, F2
Pathway figure: Most highly-rated network of microRNA-1297 target genes in Ingenuity Pathway Analysis
